WRKY27, WRKY DNA-binding protein 27 (Arabidopsis thaliana)
==========================================================

Lipid-related gene in the LIPID MAPS Proteome Database (LMP011066). Gene ID 835360. UniProt Q9FLX8.

Synonyms: ARABIDOPSIS THALIANA WRKY DNA-BINDING PROTEIN 27; ATWRKY27; MXC20.5; MXC20_5; WRKY DNA-binding protein 27; WRKY27
GO function: sequence-specific DNA binding (IEA); sequence-specific DNA binding transcription factor activity (IEA)
Domains: WRKY_DNA-bd